RHEA:16773: ganglioside galactosyltransferase

Enzyme classification: EC 2.4.1.62, ganglioside galactosyltransferase
Equation: a ganglioside GM2 (d18:1(4E)) + UDP-alpha-D-galactose = a ganglioside GM1 (d18:1(4E)) + UDP + H(+)
Left side:
- a ganglioside GM2 (d18:1(4E)) [β-D-GalNAc-(1→4)-[α-Neu5Ac-(2→3)]-β-D-Gal-(1→4)-β-D-Glc-(1↔1')-Cer(1−)]: CHEBI:71502; formula C50H85N3O26R, charge -1; SMILES *C(=O)N[C@@H](CO[C@@H]1O[C@H](CO)[C@@H](O[C@@H]2O[C@H](CO)[C@H](O[C@@H]3O[C@H](CO)[C@H](O)[C@H](O)[C@H]3NC(C)=O)[C@H](O[C@]3(C(=O)[O-])C[C@H](O)[C@@H](NC(C)=O)[C@H]([C@H](O)[C@H](O)CO)O3)[C@H]2O)[C@H](O)[C@H]1O)[C@H](O)/C=C/CCCCCCCCCCCCC
- UDP-alpha-D-galactose [UDP-α-D-galactose(2−)]: CHEBI:66914; formula C15H22N2O17P2, charge -2; SMILES O=c1ccn([C@@H]2O[C@H](COP(=O)([O-])OP(=O)([O-])O[C@H]3O[C@H](CO)[C@H](O)[C@H](O)[C@H]3O)[C@@H](O)[C@H]2O)c(=O)[nH]1
Right side:
- a ganglioside GM1 (d18:1(4E)) [α-N-acetylneuraminosyl-(2→3)-[β-D-galactosyl-(1→3)-N-acetyl-β-D-galactosaminyl-(1→4)]-β-D-galactosyl-(1→4)-β-D-glucosyl-(1↔1')--N-acylsphingosine(1−)]: CHEBI:77709; formula C56H95N3O31R, charge -1; SMILES *C(=O)N[C@@H](CO[C@@H]1O[C@H](CO)[C@@H](O[C@@H]2O[C@H](CO)[C@H](O[C@@H]3O[C@H](CO)[C@H](O)[C@H](O[C@@H]4O[C@H](CO)[C@H](O)[C@H](O)[C@H]4O)[C@H]3NC(C)=O)[C@H](O[C@]3(C(=O)[O-])C[C@H](O)[C@@H](NC(C)=O)[C@H]([C@H](O)[C@H](O)CO)O3)[C@H]2O)[C@H](O)[C@H]1O)[C@H](O)/C=C/CCCCCCCCCCCCC
- UDP [UDP(3−)]: CHEBI:58223; formula C9H11N2O12P2, charge -3; SMILES O=c1ccn([C@@H]2O[C@H](COP(=O)([O-])OP(=O)([O-])[O-])[C@@H](O)[C@H]2O)c(=O)[nH]1
- H(+) [hydron]: CHEBI:15378; formula H, charge 1; SMILES [H+]
Reaction SMILES (left to right): *C(=O)N[C@@H](CO[C@@H]1O[C@H](CO)[C@@H](O[C@@H]2O[C@H](CO)[C@H](O[C@@H]3O[C@H](CO)[C@H](O)[C@H](O)[C@H]3NC(C)=O)[C@H](O[C@]3(C(=O)[O-])C[C@H](O)[C@@H](NC(C)=O)[C@H]([C@H](O)[C@H](O)CO)O3)[C@H]2O)[C@H](O)[C@H]1O)[C@H](O)/C=C/CCCCCCCCCCCCC.O=C1C=CN([C@@H]2O[C@H](COP(=O)([O-])OP(=O)([O-])O[C@H]3O[C@H](CO)[C@H](O)[C@H](O)[C@H]3O)[C@@H](O)[C@H]2O)C(=O)N1>>*C(=O)N[C@@H](CO[C@@H]1O[C@H](CO)[C@@H](O[C@@H]2O[C@H](CO)[C@H](O[C@@H]3O[C@H](CO)[C@H](O)[C@H](O[C@@H]4O[C@H](CO)[C@H](O)[C@H](O)[C@H]4O)[C@H]3NC(C)=O)[C@H](O[C@]3(C(=O)[O-])C[C@H](O)[C@@H](NC(C)=O)[C@]([H])([C@H](O)[C@H](O)CO)O3)[C@H]2O)[C@H](O)[C@H]1O)[C@H](O)/C=C/CCCCCCCCCCCCC.O=C1C=CN([C@@H]2O[C@H](COP(=O)([O-])OP(=O)([O-])[O-])[C@@H](O)[C@H]2O)C(=O)N1.[H+]
Status: approved, chemically balanced.
Gene Ontology function: GO:0047915 ganglioside galactosyltransferase activity
Cross-references: MetaCyc GANGLIOSIDE-GALACTOSYLTRANSFERASE-RXN; KEGG R04631
Specific form of: a ganglioside GM2 + UDP-alpha-D-galactose = a ganglioside GM1 + UDP + H(+) (RHEA:48280)

Enzymes curated in Swiss-Prot (4 proteins, 4 organisms):
- Homo sapiens (Human): B3GALT4, Beta-1,3-galactosyltransferase 4 (O96024; physiological direction left-to-right; experimental; PMID:9582303)
- Mus musculus (Mouse): B3galt4, Beta-1,3-galactosyltransferase 4 (Q9Z0F0; physiological direction left-to-right; experimental; PMID:10502288)
- Rattus norvegicus (Rat): B3galt4, Beta-1,3-galactosyltransferase 4 (O88178; physiological direction left-to-right; experimental; PMID:9312075)
- Canis lupus familiaris (Dog) (Canis familiaris): B3GALT4, Beta-1,3-galactosyltransferase 4 (Q5TJE8; physiological direction left-to-right; by similarity)

Literature: PMID:9582303, PMID:9312075, PMID:4987145, PMID:10502288, PMID:5484669
